Level of organisation: Organ
Organ: liver
Component: process liver inflammation (MP:0001860), action occurrence
Upstream events: Increase, Ferroptosis; Increase, Lipid peroxidation; Increase, Oxidative Stress
Downstream events: Intestinal barrier, disruption; Increase, Steatohepatitis
Taxa (evidence): mouse (high), human (high), rat (moderate)

Name: Inflammation, Liver
Key event 902, AOP-Wiki

Part of:
- Dysregulated prolonged Toll Like Receptor 9 (TLR9) activation leading to Multi Organ Failure involving Acute Respiratory Distress Syndrome (ARDS) (AOP 377, as key event)
- Suppression of Keap1 cysteine oxidation leading to liver inflammation (AOP 615, as adverse outcome)
- Intestinal FXR inhibition leading to steatohepatitis via gut‑liver axis dysregulation (AOP 642, as key event)
- Binding and activation of AhR/PPARγ lead to lipid metabolism disorders (AOP 646, as key event)

How it works:
Approximately 29 million people in the European Union suffer from a chronic liver condition [1]. Inflammation is a crucial link that is related to many of these conditions, with the potential for the development of cirrhosis or primary liver cancer which represent the end-stage of liver pathology and are often associated with mortality: chronic hepatitis (A-E), non-alcoholic steatohepatitis (NASH) which is the progressive form of non-alcoholic fatty liver disease (NAFLD), primary biliary cirrhosis (PBC) or primary sclerosing cholangitis (PSC) [1]. Drug-induced liver injury (DILI) still is a major problem in drug development as its early detection is problematic, and acute liver inflammation is the most common symptom. DILI is the main cause for withdrawal of drugs from the pharmaceutical market [2].
Liver inflammation is marked by an increased influx of neutrophils, following the secretion of signaling factors such as CXC chemokines and macrophage inflammatory protein 2 (MIP-2) from damaged cells [3]. Kupffer cells (KCs), the resident macrophages of the liver and accounting for about 15-20% of total cell numbers in a healthy liver. They are the gatekeepers in the liver, as they monitor the blood that enters this organ [4][5]. Activation of KCs by activation of toll like receptors, for example, leads to the recruitment of further inflammatory cells as well as amplified KC activation. This, in turn, activates Hepatic stellate cells (HSCs) [5] which can link liver inflammation to further severe outcomes such as development of fibrosis
A list of drugs generally known to induce DILI can be found here [6].

How it is measured or detected:
Methods that have been previously reviewed and approved by a recognized authority should be included in the Overview section above.
All other methods, including those well established in the published literature, should be described here.
Consider the following criteria when describing each method:
1. Is the assay fit for purpose?
2. Is the assay directly or indirectly (i.e. a surrogate) related to a key event relevant to the final
adverse effect in question?
3. Is the assay repeatable?
4. Is the assay reproducible?
Liver inflammation is usually confirmed by analysis of histological features, marked by influx of inflammatory cells (mainly neutrophils) which can be stained by using Haematoxylin and eosin [7].
In mice, neutrophil influx can be analysed using a mouse MPO ELISA kit for lysed tissue [4].
mRNA expression levels of inflammatory cytokines in tissue samples can be determined by using real-time PCR as described in [8].
Plasma levels of pro-inflammatory cytokines can be analysed by enzyme linked immunosorbent assay) ELISA using commercial kits [9].

Taxonomic applicability:
[7]: human (representative for general application in patients, as liver inflammation is commonly found in patients with DILI)
[8][4][9]: mouse (nanomaterial-induced)
[10]: rat (nanomaterial-induced)

References:
- ↑ 1.0 1.1 Blachier M, Leleu H, Peck-Radosavljevic M, Valla DC, Roudot-Thoraval F. The burden of liver disease in Europe: a review of available epidemiological data. J Hepatol. 2013 Mar;58(3):593-608
- ↑ Larrey D. Epidemiology and individual susceptibility to adverse drug reactions affecting the liver. Semin Liver Dis. 2002;22(2):145-55
- ↑ Jaeschke H. Inflammation in response to hepatocellular apoptosis. Hepatology. 2002 Apr;35(4):964-6
- ↑ 4.0 4.1 4.2 Kermanizadeh A, Brown DM, Hutchison GR, Stone V. Engineered Nanomaterial Impact in the Liver following Exposure via an Intravenous Route–The Role of Polymorphonuclear Leukocytes and Gene Expression in the Organ. Journal of Nanomed & Nanotechnol 2012;04(01):1–7
- ↑ 5.0 5.1 Arrese M, Cabrera D, Kalergis AM, Feldstein AE. Innate Immunity and
Inflammation in NAFLD/NASH. Dig Dis Sci. 2016 May;61(5):1294-303
- ↑ Ortega-Alonso A, Stephens C, Lucena MI, Andrade RJ. Case Characterization, Clinical Features and Risk Factors in Drug-Induced Liver Injury. Int J Mol Sci. 2016 May 12;17(5)
- ↑ 7.0 7.1 Huebscher SG. Histological assessment of non-alcoholic fatty liver disease. Histopathol. 2006;49:450–465
- ↑ 8.0 8.1 Cui Y, Liu H, Zhou M, Duan Y, Li N, Gong X, Hu R, Hong M, Hong F. Signaling pathway of inflammatory responses in the mouse liver caused by TiO2 nanoparticles. 2011; J. Biomed. Mater. Res. - Part A 96 A:221–229
- ↑ 9.0 9.1 Ma L, Zhao J, Wang J, Liu J, Duan Y, Liu H, Li N, Yan J, Ruan J, Wang H, Hong F. The Acute Liver Injury in Mice Caused by Nano-Anatase TiO2. Nanoscale Res Lett. 2009 Aug 1;4(11):1275-85
- ↑ Alarifi S, Ali ., Al-Doaiss AA, Ali BA, Ahmed M, Al-Khedhairy AA. Histologic and apoptotic changes induced by titanium dioxide nanoparticles in the livers of rats. Intern J Nanomed. 2013;8:3937–3943